Caption: Cell Adhesion Status Influences Cellular Energetic State and 99mTC-Pertechnetate UptakeSchematic illustrating the relationship between energetics and 99mTc-pertechnetate uptake in adherent and suspended cells. Glycolysis is the main ATP-generating metabolic pathway in proliferating cells. Cell dissociation/suspension leads to reduced surface expression of GLUT1, reduced glucose uptake and glycolytic flux with consequent reduction in cellular ATP levels. NIS expression permits cellular transport of 99mTc-pertechnectate, which is coupled to Na+-K+-ATPase activity, and modulated by cellular ATP levels. Suspended cells have down-regulation of glycolysis, lower cellular ATP levels, and lower 99mTc-pertechnectate uptake, when compared with adherent cells. Abbreviations as in .
Paper: Cardiosphere-Derived Cells Demonstrate Metabolic Flexibility That Is Influenced by Adhesion Status. Junaid Afzal, et al. JACC Basic Transl Sci. 2017 Oct;2(5):543-560. PMC5839118, F9
Pathway figure: Cell Adhesion Status Influences Cellular Energetic State and 99mTC-Pertechnetate UptakeSchematic illustrating the relationship between energetics and 99mTc-pertechnetate uptake in adherent and suspended cells
